heme degradation V (MetaCyc pathway; reactions matched in BKMS-react)

- anaerobilin synthase (EC 2.1.1.342): 2 S-adenosyl-L-methionine + protoheme + 2 reduced flavodoxin = S-adenosyl-L-homocysteine + L-methionine + 5'-deoxyadenosine + anaerobilin + Fe2+ + 2 oxidized flavodoxin
   note: natural substrates, generic
   ids: MetaCyc RXN-18337; BRENDA BR52055
-  (EC 1.3.1.M12): delta-anaerubin + NADP+ = anaerobilin + NADPH + H+
   note: natural substrates
   ids: MetaCyc RXN-18463
-  (EC 1.3.1.M12): beta-anaerubin + NADP+ = anaerobilin + NADPH + H+
   note: natural substrates
   ids: MetaCyc RXN-18464
Gene names in square brackets are Swiss-Prot proteins with that EC number.